iAM_Pc455: Methylglyoxal Metabolism
Organism: Plasmodium cynomolgi strain B
4 reactions and 4 genes.
The model file names no subsystems; reactions are grouped by the subsystem or pathway that their identifiers have in BiGG, VMH, KEGG or MetaCyc, so a group may be only a fragment of its pathway.

1. Methylglyoxal synthase, EC 4.2.3.3
   Dihydroxyacetone phosphate → Methylglyoxal + Phosphate  (cytosol)

2. Lactoylglutathione lyase, EC 4.4.1.5
   Reduced glutathione + Methylglyoxal → (R)-S-Lactoylglutathione  (cytosol)
   Genes: PCYB_092000

3. Hydroxyacylglutathione hydrolase, EC 3.1.2.6
   H2O + (R)-S-Lactoylglutathione → Reduced glutathione + H+ + D-Lactate  (cytosol)
   Genes: PCYB_031410 or PCYB_131420

4. D-Lactaldehyde:NAD+ 1-oxidoreductase, EC 1.1.1.79, 1.1.1.78
   H+ + Methylglyoxal + NADH ⇌ D-Lactaldehyde + NAD+  (cytosol)
   Genes: PCYB_111600